2-(7'-Methylthio)heptylmalate (cpd17420) in ModelSEED biochemistry

formula C12H20O5S, charge -2; SMILES CSCCCCCCCC(O)(CC(=O)[O-])C(=O)[O-]; InChIKey PWAKELUEEHWVFQ-UHFFFAOYSA-L

Synonyms: 2-(7'-Methylthio)heptylmalic acid; 2-(7'-methylthio)heptylmalic acid; 2-[(7'-methylsulfanyl)heptyl]malate; 2-[(7'-methylthio)heptyl]malate; 2-[(7'-methylthio)heptyl]malic acid

KEGG C17230; MetaCyc CPDQT-35

Formed in:
- H2O + Acetyl-CoA + 9-Methylthio-2-nonanoic acid <=> CoA + H+ + 2-(7'-Methylthio)heptylmalate (rxn14102, EC 2.3.3.-)
- Acetyl-CoA + 9-Methylthio-2-nonanoic acid => CoA + 2-(7'-Methylthio)heptylmalate (rxn31072)
Consumed in:
- 2-(7'-Methylthio)heptylmalate <=> 3-(7'-Methylthio)heptylmalate (rxn14156, EC 5.4.4.-)
- 2-(7'-Methylthio)heptylmalate <=> H2O + 2-[(2'-methylsulfanyl)heptyl]maleate (rxn44423)